bromochloroacetic acid
Mus musculus, Comparative Toxicogenomics Database, MeSH C099813

Bromochloroacetic acid results in increased expression of protein:
- Actb, Cdx2, Crabp2, Cripto, Eef1a1, Eras, Fgf4, Fgf5, Fn1, Gal, Gapdh, Gata6, Gbx2, Gcm1, Gdf3, Grb7, Hba-x, Ifitm1, Igfbp2, Il6st, Lama1, Lamc1, Lefty2, Lifr, Nanog, Neurod1, Nog, Nppa, Nr5a2, Pax6, Podxl, Pou5f1, Sst, T, Tert, Zfp42 (PMID 21296659)

Bromochloroacetic acid results in decreased expression of protein:
- Afp, Cd34, Col1a1, Col2a1, Ddx4, Dnmt3b, Eomes, Flt1, Gfap, Iapp, Ifitm2, Ins2, Pdx1, Kit, Krt1, Lamb1, Lin28a, Mnx1, Myf5, Myod1, Olig2, Rest, Sema3a, Sfrp2, Sox17, Sycp3, Syp, Tat, Wt1, Xist (PMID 21296659)

Bromochloroacetic acid affects the expression of protein:
- Foxa2, Gabrb3, Hbb-b2, Lefty1, Nodal, Sox2, Th, Utf1 (PMID 21296659)
